References for The Tambjamine-containing Lipophilic Anioin Carrier (T-LAC) Family (TC 2.B.116)
============================================================

Alonso-Carrillo, D., I. Carreira-Barral, M. Mielczarek, A. Sancho-Medina, E. Herran, C. Vairo, A. Del Pozo, I. Luzuriaga, N. Lazcanoiturburu, O. Ibarrola, S. Ponce, M. Villar-Vidal, M. GarcĂ­a-Valverde, and R. Quesada. (2023). Formulation and evaluation of anion transporters in nanostructured lipid carriers. Org Biomol Chem. [Epub: Ahead of Print]